MNXR134553: naphthalene 1,2-dioxygenase

Reaction: 2 ethylbenzene (MNXM2120) + O2 (MNXM735438) = 2 1-phenylethanol (MNXM4946)
Mass and charge balanced.
EC numbers: 1.14.12.12 (naphthalene 1,2-dioxygenase)

The same reaction in each source database:
- ModelSEED rxn03725: O2 + 2 Ethylenzene = 2 1-Phenylethanol
